ModelSEED biochemistry: reactions without an EC number (Primary Database) (part 50 of 108)

21104 reactions.

NADH + H+ + 6-carboxyhex-2-enoyl-CoA => NAD + Pimeloyl-CoA
  19665, rxn49292; dG'0 -15.5 +/- 0.4 kcal/mol (eQuilibrator); Rhea 19665, 19666, 19667, 19668
ATP + CoA + BIOT <=> PPi + AMP + biotinyl-CoA
  19681, rxn49293; dG'0 -2.8 +/- 0.4 kcal/mol (eQuilibrator); Rhea 19681, 19682, 19683, 19684
H2O + NAD + 5-Formyl-3-hydroxy-2-methylpyridine-4-carboxylate => NADH + 2 H+ + 3-Hydroxy-2-methylpyridine-4,5-dicarboxylate
  19693, rxn49294; dG'0 -8.9 +/- 0.4 kcal/mol (eQuilibrator); Rhea 19693, 19694, 19695, 19696
UDP-xylose + a flavonol 3-O-glycoside <=> UDP + H+ + a flavonol 3-O-[beta-D-xylosyl-(1->2)-beta-D-glycoside]
  19701, rxn49295; Rhea 19701, 19702, 19703, 19704
1-Acyl-sn-glycerol 3-phosphate + an acyl-CoA <=> CoA + a 1,2-diacyl-sn-glycero-3-phosphate
  19709, rxn49296; Rhea 19709, 19710, 19711, 19712; not balanced as written (MI:C:-17/H:-33/R:1)
O2 + 2 H+ + strcoa + 2 Fe(II)-[cytochrome b5] <=> 2 H2O + Oleoyl-CoA + 2 Fe(III)-[cytochrome b5]
  19721, rxn49297; Rhea 19721, 19722, 19723, 19724; not balanced as written (CPDFORMERROR)
NAD + 3-deacetyl-3-(1-hydroxyethyl)bacteriochlorophyllide a <=> NADH + H+ + bacteriochlorophyllide a
  19733, rxn49298; Rhea 19733, 19734, 19735, 19736
I- + T3 + Sulfur-Acceptors <=> H+ + T4 + Donor-H2
  19745, rxn49299; Rhea 19745, 19746, 19747, 19748; not balanced as written (CI:2)
UDP-glucose + [(1->3)-alpha-D-glucosyl](n) <=> UDP + H+ + [(1->3)-alpha-D-glucosyl](n+1)
  19749, rxn49300; Rhea 19749, 19750, 19751, 19752; not balanced as written (CPDFORMERROR)
ATP + NH3 + diphthine-[translation elongation factor 2] <=> PPi + AMP + H+ + diphthamide-[translation elongation factor 2]
  19753, rxn49301; Rhea 19753, 19754, 19755, 19756; not balanced as written (CPDFORMERROR)
NADH + H+ + FMN-N(5)-oxide => H2O + NAD + FMN
  19761, rxn49302; MetaCyc RXN-20706; Rhea 19761, 19762, 19763, 19764
L-Pipecolate + Sulfur-Acceptors <=> 3 H+ + delta1-Piperideine-6-L-carboxylate + Donor-H2
  19777, rxn49303; Rhea 19777, 19778, 19779, 19780; not balanced as written (CI:2)
NADPH + H+ + 4-(Dimethylamino)phenylazoxybenzene => H2O + NADP + 4-(dimethylamino)azobenzene
  19789, rxn49304; Rhea 19789, 19790, 19791, 19792
H+ + Sarcosine + oxidized [electron-transfer flavoprotein] + (6S)-5,6,7,8-tetrahydrofolyl-(gamma-L-Glu)(n) <=> Glycine + Reduced electron-transferring flavoprotein + (6R)-5,10-methylenetetrahydrofolyl-(gamma-L-Glu)(n)
  19793, rxn49305; Rhea 19793, 19794, 19795, 19796; not balanced as written (CPDFORMERROR)
Phosphate + a purine D-ribonucleoside <=> Ribose 1-phosphate + a purine nucleobase
  19805, rxn49306; Rhea 19805, 19806, 19807, 19808
L-Asparagine + a 2-oxocarboxylate <=> 2-Oxosuccinamate + L-Amino acid
  19813, rxn49307; Rhea 19813, 19814, 19815, 19816
O2 + 1-Alcohol <=> H2O2 + an_aldehyde
  19829, rxn49308; Rhea 19829, 19830, 19831, 19832
H2O + N-formylmethanofuran + 2 oxidized [2Fe-2S]-[ferredoxin] <=> CO2 + H+ + MFR + 2 reduced [2Fe-2S]-[ferredoxin]
  19841, rxn49309; Rhea 19841, 19842, 19843, 19844; not balanced as written (CPDFORMERROR)
H2O + NADP => H+ + Nicotinamide + ADP-D-ribose 2'-phosphate
  19849, rxn49310; Rhea 19849, 19850, 19851, 19852
NADP + a 16alpha-hydroxysteroid <=> NADPH + H+ + a 16-oxosteroid
  19857, rxn49311; Rhea 19857, 19858, 19859, 19860
NAD + a 16alpha-hydroxysteroid <=> NADH + H+ + a 16-oxosteroid
  19861, rxn49312; Rhea 19861, 19862, 19863, 19864
Glycine + an acyl-CoA <=> CoA + H+ + an N-acylglycine
  19869, rxn49313; Rhea 19869, 19870, 19871, 19872
ATP + L-1-phosphatidyl-inositols <=> ADP + H+ + Phosphatidylinositol 4-phosphate
  19877, rxn49314; Rhea 19877, 19878, 19879, 19880
GTP + L-lysyl-[protein] <=> PPi + H+ + N(epsilon)-GMP-L-lysyl-[protein]
  19881, rxn49315; Rhea 19881, 19882, 19883, 19884; not balanced as written (CPDFORMERROR)
L-Lactate + 2 Fe(III)-[cytochrome c] <=> Pyruvate + 2 H+ + 2 Fe(II)-[cytochrome c]
  19909, rxn49316; Rhea 19909, 19910, 19911, 19912; not balanced as written (CPDFORMERROR)
NAD + a (3R)-hydroxyacyl-[ACP] <=> NADH + H+ + 3-Oxoacyl-[acyl-carrier protein]
  19913, rxn49317; Rhea 19913, 19914, 19915, 19916; not balanced as written (CPDFORMERROR)
UDP-N-acetylglucosamine + N(4)-{beta-D-GlcNAc-(1->2)-[beta-D-GlcNAc-(1->4)]-alpha-D-Man-(1->3)-[beta-D-GlcNAc-(1->2)-[beta-D-GlcNAc-(1->6)]-alpha-D-Man-(1->6)]-beta-D-Man-(1->4)-beta-D-GlcNAcl-(1->4)-beta-D-GlcNAc}-L-asparaginyl-[protein] <=> UDP + H+ + N(4)-{beta-D-GlcNAc-(1->2)-[beta-D-GlcNAc-(1->4)]-alpha-D-Man-(1->3)-[beta-D-GlcNAc-(1->2)-[beta-D-GlcNAc-(1->4)]-[beta-D-GlcNAc-(1->6)]-alpha-D-Man-(1->6)]-beta-D-Man-(1->4)-beta-D-GlcNAc-(1->4)-beta-D-GlcNAc}-L-asparaginyl-[protein]
  19945, rxn49318; Rhea 19945, 19946, 19947, 19948; not balanced as written (CPDFORMERROR)
L-Alanine + a 2-oxocarboxylate <=> Pyruvate + L-Amino acid
  19953, rxn49319; Rhea 19953, 19954, 19955, 19956
Deoxynucleoside + a ribonucleoside 5'-phosphate <=> Deoxyribonucleotide + Nucleoside
  19961, rxn49320; Rhea 19961, 19962, 19963, 19964
H2O + L-Methionine + trdox <=> L-Methionine (S)-S-oxide + thioredoxin-dithiol
  19993, rxn49321; Rhea 19993, 19994, 19995, 19996; not balanced as written (CPDFORMERROR)
H2O + an alpha-D-glucuronoside <=> Alcohol + Glucuronate
  20005, rxn49322; Rhea 20005, 20006, 20007, 20008
UDP-glucose + gibberellin A3 <=> UDP + H+ + gibberellin A3 O-beta-D-glucoside
  20025, rxn49323; Rhea 20025, 20026, 20027, 20028
NADP + 10-deoxysarpagine <=> NADPH + H+ + Vellosimine
  20029, rxn49324; Rhea 20029, 20030, 20031, 20032
NADP + D-glucitol 6-phosphate <=> NADPH + H+ + Aldohexose 6-phosphate
  20037, rxn49325; dG'0 7.6 +/- 0.6 kcal/mol (eQuilibrator); Rhea 20037, 20038, 20039, 20040
S-Adenosyl-L-methionine + guanosine(18) in tRNA <=> S-Adenosyl-homocysteine + H+ + 2'-O-methylguanosine(18) in tRNA
  20077, rxn49326; Rhea 20077, 20078, 20079, 20080; not balanced as written (CPDFORMERROR)
UDP-glucose + an anthocyanidin <=> UDP + H+ + an anthocyanidin 3-O-beta-D-glucoside
  20093, rxn49327; Rhea 20093, 20094, 20095, 20096
ATP + Carboxylic acid + L-cysteinyl-[protein] <=> PPi + AMP + S-(long-chain fatty acyl)-L-cysteinyl-[protein]
  20101, rxn49328; Rhea 20101, 20102, 20103, 20104; not balanced as written (CPDFORMERROR)
NADP + H+ + 2 reduced [2Fe-2S]-[ferredoxin] <=> NADPH + 2 oxidized [2Fe-2S]-[ferredoxin]
  20125, rxn49329; Rhea 20125, 20126, 20127, 20128; not balanced as written (CPDFORMERROR)
O2 + Quinine + reduced [NADPH--hemoprotein reductase] <=> H2O + H+ + 3-Hydroxyquinine + oxidized [NADPH--hemoprotein reductase]
  20149, rxn49330; Rhea 20149, 20150, 20151, 20152; not balanced as written (CPDFORMERROR)
2 Fe(III)-[cytochrome c] + a polyvinyl alcohol <=> 2 H+ + 2 Fe(II)-[cytochrome c] + an oxidized polyvinyl alcohol
  20157, rxn49331; Rhea 20157, 20158, 20159, 20160; not balanced as written (CPDFORMERROR)
H2O + N5-Acyl-L-ornithine ester <=> Alcohol + H+ + N(5)-acyl-L-ornithine
  20165, rxn49332; Rhea 20165, 20166, 20167, 20168
H2O + a CMP-N-acyl-beta-neuraminate <=> CMP + H+ + N-Acylneuraminate
  20185, rxn49333; Rhea 20185, 20186, 20187, 20188
NADP + Mevalonic acid <=> NADPH + H+ + mevaldate
  20193, rxn49334; dG'0 6.9 +/- 0.3 kcal/mol (eQuilibrator); Rhea 20193, 20194, 20195, 20196
[heparosan-N-sulfate](n) <=> [heparan-N-sulfate](n)
  20197, rxn49335; Rhea 20197, 20198, 20199, 20200; not balanced as written (CPDFORMERROR)
UDP-glucose + CH3-N(O)=N-CH2OH <=> UDP + H+ + cycasin
  20205, rxn49336; dG'0 -3.0 +/- 0.6 kcal/mol (eQuilibrator); Rhea 20205, 20206, 20207, 20208
L-lysyl-[lipoyl-carrier protein] + N(6)-octanoyl-L-lysyl-[glycine-cleavage complex H protein] <=> L-lysyl-[glycine-cleavage complex H protein] + N(6)-octanoyl-L-lysyl-[lipoyl-carrier protein]
  20213, rxn49337; Rhea 20213, 20214, 20215, 20216; not balanced as written (CPDFORMERROR)
Acetyl-CoA + Arylhydroxamate <=> CoA + an N-acetoxyarylamine
  20277, rxn49338; Rhea 20277, 20278, 20279, 20280
H2O + an anilide <=> Aniline + a carboxylate
  20297, rxn49339; Rhea 20297, 20298, 20299, 20300
ATP + L-seryl-[low-density-lipoprotein receptor] <=> ADP + H+ + O-phospho-L-seryl-[low-density-lipoprotein receptor]
  20329, rxn49340; Rhea 20329, 20330, 20331, 20332; not balanced as written (CPDFORMERROR)
ATP + L-seryl-[acetyl-CoA carboxylase] <=> ADP + H+ + O-phospho-L-seryl-[acetyl-CoA carboxylase]
  20333, rxn49341; Rhea 20333, 20334, 20335, 20336; not balanced as written (CPDFORMERROR)
Cl- + TCE + Sulfur-Acceptors <=> H+ + PCE + Donor-H2
  20353, rxn49342; Rhea 20353, 20354, 20355, 20356; not balanced as written (CI:2)
O2 + 2 H+ + 3-Hexaprenyl-4-hydroxybenzoate + 2 reduced [2Fe-2S]-[ferredoxin] <=> H2O + 3-Hexaprenyl-4,5-dihydroxybenzoate + 2 oxidized [2Fe-2S]-[ferredoxin]
  20361, rxn49343; Rhea 20361, 20362, 20363, 20364; not balanced as written (CPDFORMERROR)
NADH + O2 + H+ + Taxifolin => H2O + NAD + (2R,3R)-2,3-dihydrogossypetin
  20385, rxn49344; Rhea 20385, 20386, 20387, 20388
NADPH + O2 + H+ + Taxifolin => H2O + NADP + (2R,3R)-2,3-dihydrogossypetin
  20389, rxn49345; Rhea 20389, 20390, 20391, 20392
S-acetylphosphopantotheine + holo-[citrate lyase ACP] <=> Phosphopantetheine + acetyl-[citrate lyase ACP]
  20393, rxn49346; Rhea 20393, 20394, 20395, 20396; not balanced as written (CPDFORMERROR)
O2 + Oplophorus luciferin <=> CO2 + Oxidized Oplophorus luciferin + Sulfur-Acceptors
  20417, rxn49347; Rhea 20417, 20418, 20419, 20420; not balanced as written (MI:R:1)
ATP + 2-Oxoglutarate + H2CO3 <=> ADP + Phosphate + H+ + (S)-oxalosuccinate
  20425, rxn49348; dG'0 -1.5 +/- 0.7 kcal/mol (eQuilibrator); Rhea 20425, 20426, 20427, 20428
3 S-Adenosyl-L-methionine + an N(2)-[(3R)-3-(2-saturated-acyloxy)acyl]-L-ornithine lipid <=> 3 S-Adenosyl-homocysteine + 3 H+ + an N,N,N-trimethylornithine lipid
  20461, rxn49349; Rhea 20461, 20462, 20463, 20464
UDP-N-acetylglucosamine + [hyaluronan](n) <=> UDP + H+ + N-acetyl-beta-D-glucosaminyl-(1->4)-[hyaluronan](n)
  20465, rxn49350; Rhea 20465, 20466, 20467, 20468; not balanced as written (CPDFORMERROR)
Lipoyl-AMP + L-lysyl-[lipoyl-carrier protein] <=> AMP + 2 H+ + (R)-N(6)-lipoyl-L-lysyl-[lipoyl-carrier protein]
  20473, rxn49351; Rhea 20473, 20474, 20475, 20476; not balanced as written (CPDFORMERROR)
O2 + (S)-Scoulerine + reduced [NADPH--hemoprotein reductase] <=> 2 H2O + H+ + (S)-Cheilanthifoline + oxidized [NADPH--hemoprotein reductase]
  20485, rxn49352; Rhea 20485, 20486, 20487, 20488; not balanced as written (CPDFORMERROR)
N-Acetyl-beta-D-glucosaminyl-glycopeptide + UDP-GalNAc <=> UDP + H+ + an N-acetyl-beta-D-galactosaminyl-(1->4)-N-acetyl-beta-D-glucosaminyl derivative
  20493, rxn49353; Rhea 20493, 20494, 20495, 20496
ATP + viomycin <=> ADP + H+ + O-phosphoviomycin
  20509, rxn49354; dG'0 -0.3 +/- 0.4 kcal/mol (eQuilibrator); Rhea 20509, 20510, 20511, 20512
H+ + 2-aryl-2-methylmalonate <=> CO2 + 2-arylpropionate
  20513, rxn49355; Rhea 20513, 20514, 20515, 20516
NADPH + O2 + H+ + Mg-13(1)-hydroxyprotoporphyrin 13-monomethyl ester => 2 H2O + NADP + Mg-13(1)-oxoprotoporphyrin 13-monomethyl ester
  20541, rxn49356; Rhea 20541, 20542, 20543, 20544
2 H2S2O3 + 2 Fe(III)-[cytochrome c] <=> 2 H+ + Tetrathionate + 2 Fe(II)-[cytochrome c]
  20549, rxn49357; Rhea 20549, 20550, 20551, 20552; not balanced as written (CPDFORMERROR)
O2 + 2 H+ + Calcidiol + 2 Reduced adrenodoxin <=> H2O + Calcitriol + 2 Oxidized adrenodoxin
  20573, rxn49358; Rhea 20573, 20574, 20575, 20576; not balanced as written (CPDFORMERROR)
O2 + Loganin + reduced [NADPH--hemoprotein reductase] <=> 2 H2O + H+ + Secologanin + oxidized [NADPH--hemoprotein reductase]
  20585, rxn49359; Rhea 20585, 20586, 20587, 20588; not balanced as written (CPDFORMERROR)
H+ + Glutaryl-CoA + oxidized [electron-transfer flavoprotein] <=> Glutaconyl-1-CoA + Reduced electron-transferring flavoprotein
  20589, rxn49360; Rhea 20589, 20590, 20591, 20592; not balanced as written (CPDFORMERROR)
3-phosphoadenylylsulfate + Cerebroside <=> Adenosine 3-5-bisphosphate + H+ + galactosylceramide-sulfate
  20613, rxn49361; Rhea 20613, 20614, 20615, 20616
H2 + 2 Fe(III)-[cytochrome c3] <=> 2 H+ + 2 Fe(II)-[cytochrome c3]
  20625, rxn49362; Rhea 20625, 20626, 20627, 20628; not balanced as written (CPDFORMERROR)
H2O + O-phospho-L-seryl-[protein] <=> Phosphate + L-seryl-[protein]
  20629, rxn49363; Rhea 20629, 20630, 20631, 20632; not balanced as written (CPDFORMERROR)
Ornithine + a (3R)-hydroxyacyl-[ACP] <=> H+ + ACP + a lyso-ornithine lipid
  20633, rxn49364; Rhea 20633, 20634, 20635, 20636; not balanced as written (CPDFORMERROR)
Acetyl-CoA + D-Amino acid <=> CoA + H+ + an N-acetyl-D-amino acid
  20704, rxn49365; Rhea 20704, 20705, 20706, 20707
L-3-HYDROXYACYL-COA <=> H2O + a (3E)-enoyl-CoA
  20724, rxn49366; Rhea 20724, 20725, 20726, 20727
trdox + Protein dithiol <=> Protein disulfide + thioredoxin-dithiol
  20732, rxn49367; Rhea 20732, 20733, 20734, 20735; not balanced as written (CPDFORMERROR)
2 H2O + 2 Vitamin B12r + Sulfur-Acceptors <=> 2 H+ + 2 Aquacobalamin + Donor-H2
  20752, rxn49368; Rhea 20752, 20753, 20754, 20755; not balanced as written (MI:-:-2|CI:4)
Caffeoyl-CoA + D-threo-Isocitric acid <=> CoA + 2-[(E)-caffeoyl]-D-threo-isocitrate(3-)
  20756, rxn49369; dG'0 -1.5 +/- 0.6 kcal/mol (eQuilibrator); Rhea 20756, 20757, 20758, 20759
NAD + Phosphate <=> H+ + Nicotinamide + ADP-D-ribose 1''-phosphate
  20788, rxn49370; Rhea 20788, 20789, 20790, 20791
UDP-GalNAc + 3-O-(beta-D-GlcA-(1->3)-beta-D-GalNAc-(1->4)-beta-D-GlcA-(1->3)-beta-D-Gal-(1->3)-beta-D-Gal-(1->4)-beta-D-Xyl)-L-seryl-[protein] <=> UDP + H+ + 3-O-(beta-D-GalNAc-(1->4)-beta-D-GlcA-(1->3)-beta-D-GalNAc-(1->4)-beta-D-GlcA-(1->3)-beta-D-Gal-(1->3)-beta-D-Gal-(1->4)-beta-D-Xyl)-L-seryl-[protein]
  20800, rxn49371; Rhea 20800, 20801, 20802, 20803; not balanced as written (CPDFORMERROR)
Acetyl-CoA + Neu5Ac <=> CoA + N-acetyl-7-O-acetylneuraminate
  20808, rxn49372; dG'0 0.9 +/- 0.7 kcal/mol (eQuilibrator); Rhea 20808, 20809, 20810, 20811
H+ + L-1-PHOSPHATIDYL-SERINE <=> CO2 + a 1,2-diacyl-sn-glycero-3-phosphoethanolamine
  20828, rxn49373; Rhea 20828, 20829, 20830, 20831
H2O + H+ + an N-acylsphing-4-enine <=> Carboxylic acid + Sphingoid
  20856, rxn49374; Rhea 20856, 20857, 20858, 20859
H+ + Benzylsuccinyl-CoA + oxidized [electron-transfer flavoprotein] <=> E-Phenylitaconyl-CoA + Reduced electron-transferring flavoprotein
  20876, rxn49375; Rhea 20876, 20877, 20878, 20879; not balanced as written (CPDFORMERROR)
UDPglucuronate + 3-O-{alpha-D-GlcNAc-[(1->4)-beta-D-GlcA-(1->4)-alpha-D-GlcNAc](n)-(1->4)-beta-D-GlcA-(1->3)-beta-D-Gal-(1->3)-beta-D-Gal-(1->4)-beta-D-Xyl}-L-seryl-[protein] <=> UDP + H+ + 3-O-{[(1->4)-beta-D-GlcA-(1->4)-alpha-D-GlcNAc](n+1)-(1->4)-beta-D-GlcA-(1->3)-beta-D-Gal-(1->3)-beta-D-Gal-(1->4)-beta-D-Xyl}-L-seryl-[protein]
  20908, rxn49376; Rhea 20908, 20909, 20910, 20911; not balanced as written (CPDFORMERROR)
a [peptide]-C-terminal (2S)-2-hydroxyglycine <=> Glyoxalate + a [peptide]-C-terminal amide
  20924, rxn49377; Rhea 20924, 20925, 20926, 20927; not balanced as written (CPDFORMERROR)
a_quinone + [DsbA protein]-dithiol <=> a quinol + [DsbA protein]-disulfide
  20928, rxn49378; Rhea 20928, 20929, 20930, 20931; not balanced as written (CPDFORMERROR)
1-Alkyl-sn-glycero-3-phosphoethanolamine + 1-O-alkyl-2-acyl-sn-glycero-3-phosphocholine <=> 1-Alkyl-sn-glycero-3-phosphocholine + 1-Alkyl-2-acylglycerophosphoethanolamine
  20972, rxn49379; Rhea 20972, 20973, 20974, 20975
H2O + O2 + a primary nitroalkane <=> H2O2 + Nitrite + an_aldehyde
  20976, rxn49380; Rhea 20976, 20977, 20978, 20979
(R)-Pantolactone + Sulfur-Acceptors <=> 2 H+ + 2-Dehydropantolactone + Donor-H2
  21004, rxn49381; Rhea 21004, 21005, 21006, 21007; not balanced as written (CI:2)
UDP-N-acetylglucosamine + 4-O-[(D-ribitylphospho)(n)-di{(2R)-glycerylphospho}]-N-acetyl-beta-D-mannosaminyl-(1->4)-N-acetyl-alpha-D-glucosaminyl di-trans,octa-cis-undecaprenyl diphosphate <=> UDP + H+ + 4-O-([2-N-acetyl-alpha-D-glucosaminyl-1-D-ribitylphospho](n)-di{[2R]-1-glycerylphospho})-N-acetyl-beta-D-mannosaminyl-(1->4)-N-acetyl-alpha-D-glucosaminyl di-trans,octa-cis-undecaprenyl diphosphate
  21012, rxn49382; Rhea 21012, 21013, 21014, 21015; not balanced as written (CPDFORMERROR)
Acetyl-CoA + an N-terminal L-alpha-aminoacyl-[protein] <=> CoA + H+ + N-terminal N(alpha)-acetyl-L-alpha-aminoacyl-[protein]
  21028, rxn49383; Rhea 21028, 21029, 21030, 21031; not balanced as written (CPDFORMERROR)
UDPglucuronate + RH <=> UDP + Acceptor beta-D-glucuronoside
  21032, rxn49384; Rhea 21032, 21033, 21034, 21035; not balanced as written (CI:-1)
H2O + CO + 2 oxidized [2Fe-2S]-[ferredoxin] <=> CO2 + 2 H+ + 2 reduced [2Fe-2S]-[ferredoxin]
  21040, rxn49385; Rhea 21040, 21041, 21042, 21043; not balanced as written (CPDFORMERROR)
H2O + Nitrite + Sulfur-Acceptors <=> 3 H+ + Nitrate + Donor-H2
  21068, rxn49386; Rhea 21068, 21069, 21070, 21071; not balanced as written (CI:2)
Chondroitin 4-sulfate <=> dermatan 4'-sulfate
  21084, rxn49387; Rhea 21084, 21085, 21086, 21087; not balanced as written (CPDFORMERROR)
O2 + 2 H+ + Cholesterol + Donor-H2 <=> H2O + 25-Hydroxycholesterol + Sulfur-Acceptors
  21104, rxn49388; Rhea 21104, 21105, 21106, 21107; not balanced as written (CI:-2)
S-Adenosyl-L-methionine + cytidine(72) in tRNA(Thr) <=> S-Adenosyl-homocysteine + H+ + 5-methylcytidine(72) in tRNA(Thr)
  21124, rxn49389; Rhea 21124, 21125, 21126, 21127; not balanced as written (CPDFORMERROR)
H+ + 5-Methyl-H4MPT + oxidized coenzyme F420-(gamma-L-Glu)(n) <=> 5,10-Methylenetetrahydromethanopterin + reduced coenzyme F420-(gamma-L-Glu)(n)
  21144, rxn49390; Rhea 21144, 21145, 21146, 21147; not balanced as written (CPDFORMERROR)
Indole-3-acetyl-myo-inositol + UDP-D-galactopyranose <=> UDP + H+ + 5-O-(indol-3-ylacetyl)-myo-inositol D-galactoside
  21148, rxn49391; dG'0 -1.5 +/- 0.5 kcal/mol (eQuilibrator); Rhea 21148, 21149, 21150, 21151
H2O + a carboxylic ester <=> Alcohol + a carboxylate
  21164, rxn49392; Rhea 21164, 21165, 21166, 21167
GDP-mannose + Dolichyl phosphate <=> GDP + Dolichyl beta-D-mannosyl phosphate
  21184, rxn49393; Rhea 21184, 21185, 21186, 21187; not balanced as written (MI:C:-10/H:-16)
Sterols + a 1,2-diacyl-sn-glycero-3-phosphocholine <=> Steryl-Esters + a 1-acyl-sn-glycero-3-phosphocholine
  21204, rxn49394; Rhea 21204, 21205, 21206, 21207
H2O + N(6)-(3-O-phospho-D-erythrulosyl)-L-lysyl-[protein] <=> Phosphate + 4-hydroxy-2-oxobutanal + L-lysyl-[protein]
  21212, rxn49395; Rhea 21212, 21213, 21214, 21215; not balanced as written (CPDFORMERROR)
geranylgeranyl diphosphate + L-cysteinyl-[protein] <=> PPi + S-geranylgeranyl-L-cysteinyl-[protein]
  21240, rxn49396; Rhea 21240, 21241, 21242, 21243; not balanced as written (CPDFORMERROR)
S-Adenosyl-L-methionine + an 8-hydroxyfurocoumarin <=> S-Adenosyl-homocysteine + H+ + an 8-methoxyfurocoumarin
  21244, rxn49397; Rhea 21244, 21245, 21246, 21247
NTP + RNA(N) <=> PPi + RNA
  21248, rxn49398; Rhea 21248, 21249, 21250, 21251; not balanced as written (CPDFORMERROR)
(S)-2-Hydroxyglutarate + Sulfur-Acceptors <=> 2-Oxoglutarate + 2 H+ + Donor-H2
  21252, rxn49399; Rhea 21252, 21253, 21254, 21255; not balanced as written (CI:2)
H2O + L-Methionine + trdox <=> L-Methionine (R)-S-oxide + thioredoxin-dithiol
  21260, rxn49400; Rhea 21260, 21261, 21262, 21263; not balanced as written (CPDFORMERROR)
Glycolate + Sulfur-Acceptors <=> Glyoxalate + 2 H+ + Donor-H2
  21264, rxn49401; Rhea 21264, 21265, 21266, 21267; not balanced as written (CI:2)
H2O + galactosylceramide-sulfate <=> Sulfate + H+ + Cerebroside
  21300, rxn49402; Rhea 21300, 21301, 21302, 21303
O2 + ent-kaur-16-en-19-ol + reduced [NADPH--hemoprotein reductase] <=> 2 H2O + H+ + ent-kaur-16-en-19-al + oxidized [NADPH--hemoprotein reductase]
  21304, rxn49403; Rhea 21304, 21305, 21306, 21307; not balanced as written (CPDFORMERROR)
Sorbitol + Sulfur-Acceptors <=> 2 H+ + Donor-H2 + keto-L-sorbose
  21320, rxn49404; Rhea 21320, 21321, 21322, 21323; not balanced as written (CI:2)
O2 + 1,2-bis(4-hydroxy-3-methoxyphenyl)ethylene => 2 Vanillin
  21340, rxn49405; Rhea 21340, 21341, 21342, 21343
8 H+ + 10 Malonyl-CoA => 2 H2O + 10 CoA + 10 CO2 + tetracenomycin F2
  21348, rxn49406; Rhea 21348, 21349, 21350, 21351
ATP + CoA + Phytanate <=> PPi + AMP + phytanoyl-CoA
  21380, rxn49407; dG'0 -2.8 +/- 0.4 kcal/mol (eQuilibrator); Rhea 21380, 21381, 21382, 21383
ATP + [translation elongation factor 2] <=> ADP + H+ + [translation elongation factor 2]-phosphate
  21436, rxn49409; Rhea 21436, 21437, 21438, 21439; not balanced as written (CPDFORMERROR)
2 NADPH + O2 + RCHO <=> H2O + 2 NADP + Formate + RH
  21440, rxn49410; Rhea 21440, 21441, 21442, 21443; not balanced as written (CI:1)
16 H2O + 16 ATP + N2 + 8 reduced [2Fe-2S]-[ferredoxin] <=> 16 ADP + 16 Phosphate + 2 NH3 + 6 H+ + H2 + 8 oxidized [2Fe-2S]-[ferredoxin]
  21448, rxn49411; Rhea 21448, 21449, 21450, 21451; not balanced as written (CPDFORMERROR)
O2 + 2 L-Ascorbate + a [peptide]-C-terminal glycine <=> H2O + 2 Ascorbate radical + a [peptide]-C-terminal (2S)-2-hydroxyglycine
  21452, rxn49412; Rhea 21452, 21453, 21454, 21455; not balanced as written (CPDFORMERROR)
O2 + Isocorypalmine + reduced [NADPH--hemoprotein reductase] <=> 2 H2O + H+ + (S)-Canadine + oxidized [NADPH--hemoprotein reductase]
  21456, rxn49413; Rhea 21456, 21457, 21458, 21459; not balanced as written (CPDFORMERROR)
NH3 + Carbonyl sulfide => H2O + 2 H+ + isothiocyanate
  21464, rxn49414; Rhea 21464, 21465, 21466, 21467
H2O + 2-Furoyl-CoA + Sulfur-Acceptors <=> 3 H+ + S-(5-Hydroxy-2-furoyl)-CoA + Donor-H2
  21480, rxn49415; Rhea 21480, 21481, 21482, 21483; not balanced as written (CI:2)
H2O + dalnigrein beta-D-apiofuranosyl-(1->6)-beta-D-glucopyranoside <=> H+ + dalnigrein + beta-D-apiofuranosyl-(1->6)-D-glucopyranose
  21488, rxn49416; Rhea 21488, 21489, 21490, 21491
isopiperitenone => Piperitenone
  21516, rxn49417; dG'0 0.0 +/- 0.0 kcal/mol (eQuilibrator); Rhea 21516, 21517, 21518, 21519
Formate + 2 Fe(III)-[cytochrome b1] <=> CO2 + H+ + 2 Fe(II)-[cytochrome b1]
  21520, rxn49418; Rhea 21520, 21521, 21522, 21523; not balanced as written (CPDFORMERROR)
H2O + N(6)-acetyl-L-lysyl-[alpha-tubulin] <=> Acetate + L-lysyl-[alpha-tubulin]
  21548, rxn49419; Rhea 21548, 21549, 21550, 21551; not balanced as written (CPDFORMERROR)
3-Hydroxy-vitamin K + oxidized dithiothreitol <=> Vitamin K1 oxide + 1,4-dithiothreitol
  21560, rxn49420; Rhea 21560, 21561, 21562, 21563
Acetyl-CoA + an acyl-CoA <=> CoA + 3-Oxoacyl-CoA
  21564, rxn49421; Rhea 21564, 21565, 21566, 21567
S-Adenosyl-L-methionine + [protein]-C-terminal S-[(2E,6E)-farnesyl]-L-cysteine <=> S-Adenosyl-homocysteine + [protein]-C-terminal S-[(2E,6E)-farnesyl]-L-cysteine methyl ester
  21672, rxn49422; Rhea 21672, 21673, 21674, 21675; not balanced as written (CPDFORMERROR)
O2 + L-2-Hydroxyphytanate => H2O2 + 2-oxophytanate
  21680, rxn49423; Rhea 21680, 21681, 21682, 21683
O2 + a polyvinyl alcohol <=> H2O2 + an oxidized polyvinyl alcohol
  21688, rxn49424; Rhea 21688, 21689, 21690, 21691; not balanced as written (CPDFORMERROR)
S-Adenosyl-L-methionine + N(6)-methyl-L-lysyl-[histone] <=> S-Adenosyl-homocysteine + H+ + N(6),N(6)-dimethyl-L-lysyl-[histone]
  21696, rxn49425; Rhea 21696, 21697, 21698, 21699; not balanced as written (CPDFORMERROR)
2 H2O + H+ + R-CN <=> NH3 + a carboxylate
  21724, rxn49426; Rhea 21724, 21725, 21726, 21727, 46188, 46189
Mercaptopyruvate + thioredoxin-dithiol <=> Pyruvate + H+ + H2S + trdox
  21740, rxn49427; Rhea 21740, 21741, 21742, 21743; not balanced as written (CPDFORMERROR)
3 O2 + Heme + 3 reduced [NADPH--hemoprotein reductase] <=> 3 H2O + H+ + CO + Biliverdin + Fe+2 + 3 oxidized [NADPH--hemoprotein reductase]
  21764, rxn49428; Rhea 21764, 21765, 21766, 21767; not balanced as written (CPDFORMERROR)
H2O + H+ + cytidine(6666) in apoB mRNA <=> NH3 + uridine(6666) in apoB mRNA
  21772, rxn49429; Rhea 21772, 21773, 21774, 21775; not balanced as written (CPDFORMERROR)
ATP + CoA + 3alpha,7alpha-Dihydroxy-5beta-cholestanate <=> PPi + AMP + (25R)-3alpha,7alpha-dihydroxy-5beta-cholestan-26-oyl-CoA
  21776, rxn49430; dG'0 -2.8 +/- 0.4 kcal/mol (eQuilibrator); Rhea 21776, 21777, 21778, 21779
Cyclohexanone + Sulfur-Acceptors <=> 2 H+ + Cyclohex-2-enone + Donor-H2
  21780, rxn49431; Rhea 21780, 21781, 21782, 21783; not balanced as written (CI:2)
O2 + 2-Oxoglutarate + N(6),N(6)-dimethyl-L-lysyl(36)-[histone H3] <=> CO2 + Succinate + Formaldehyde + N(6)-methyl-L-lysyl(36)-[histone H3]
  21788, rxn49432; Rhea 21788, 21789, 21790, 21791; not balanced as written (CPDFORMERROR)
L-Ascorbate + H+ + Antheraxanthin <=> H2O + Zeaxanthin + L-dehydroascorbate
  21800, rxn49433; Rhea 21800, 21801, 21802, 21803
O2 + Cholesterol + reduced [NADPH--hemoprotein reductase] <=> H2O + H+ + 7alpha-Hydroxycholesterol + oxidized [NADPH--hemoprotein reductase]
  21812, rxn49434; Rhea 21812, 21813, 21814, 21815; not balanced as written (CPDFORMERROR)
H2O + O2 + D-Amino acid <=> NH3 + H2O2 + a 2-oxocarboxylate
  21816, rxn49435; Rhea 21816, 21817, 21818, 21819
H2O + Nitrite + 2 oxidized [2Fe-2S]-[ferredoxin] <=> 2 H+ + Nitrate + 2 reduced [2Fe-2S]-[ferredoxin]
  21828, rxn49436; Rhea 21828, 21829, 21830, 21831; not balanced as written (CPDFORMERROR)
S-Adenosyl-L-methionine + N(6),N(6)-dimethyl-L-lysyl-[histone] <=> S-Adenosyl-homocysteine + H+ + N(6),N(6),N(6)-trimethyl-L-lysyl-[histone]
  21840, rxn49437; Rhea 21840, 21841, 21842, 21843; not balanced as written (CPDFORMERROR)
H2O + S-(2-Hydroxyacyl)glutathione <=> GSH + a 2-hydroxy carboxylate
  21864, rxn49438; Rhea 21864, 21865, 21866, 21867
NADP + OPC-8 <=> NADPH + H+ + 12-OPDA
  21888, rxn49439; Rhea 21888, 21889, 21890, 21891
NADP + scytalone => NADPH + H+ + 1,3,6,8-Naphthalenetetrol
  21908, rxn49440; Rhea 21908, 21909, 21910, 21911
H2O + an aliphatic amine + 2 Fe(III)-[cytochrome c550] <=> NH3 + 2 H+ + an_aldehyde + 2 Fe(II)-[cytochrome c550]
  21916, rxn49441; Rhea 21916, 21917, 21918, 21919; not balanced as written (CPDFORMERROR)
ATP + CELB <=> ADP + H+ + CPD-15978
  21944, rxn49442; dG'0 -3.8 +/- 1.5 kcal/mol (dGPredictor); Rhea 21944, 21945, 21946, 21947
H2O + Acylcholine <=> Choline + a carboxylate
  21964, rxn49443; Rhea 21964, 21965, 21966, 21967
AMP + 2 H+ + Sulfite + trdox <=> APS + thioredoxin-dithiol
  21976, rxn49444; Rhea 21976, 21977, 21978, 21979; not balanced as written (CPDFORMERROR)
3-phosphoadenylylsulfate + alpha-D-glucosaminyl-[heparan sulfate](n) <=> Adenosine 3-5-bisphosphate + 2 H+ + N-sulfo-alpha-D-glucosaminyl-[heparan sulfate](n)
  21980, rxn49445; Rhea 21980, 21981, 21982, 21983; not balanced as written (CPDFORMERROR)
Acetyl-CoA + L-lysyl-[histone] <=> CoA + H+ + N(6)-acetyl-L-lysyl-[histone]
  21992, rxn49446; Rhea 21992, 21993, 21994, 21995; not balanced as written (CPDFORMERROR)
1-Alkyl-2-acetyl-sn-glycerol + an acyl-CoA <=> CoA + 1-O-Alkyl-2-acetyl-3-acyl-sn-glycerol
  21996, rxn49447; Rhea 21996, 21997, 21998, 21999
ATP + L-seryl-[myosin light chain] <=> ADP + H+ + O-phospho-L-seryl-[myosin light chain]
  22004, rxn49448; Rhea 22004, 22005, 22006, 22007; not balanced as written (CPDFORMERROR)
GSH + H+ + Arsenate + [glutaredoxin]-dithiol <=> H2O + Arsenite + glutathionyl-S-S-[glutaredoxin]
  22016, rxn49449; Rhea 22016, 22017, 22018, 22019; not balanced as written (CPDFORMERROR)
H2O + NH3 + Sulfur-Acceptors <=> 3 H+ + Hydroxylamine + Donor-H2
  22052, rxn49450; Rhea 22052, 22053, 22054, 22055; not balanced as written (CI:2)
2 S-Adenosyl-L-methionine + Dethiobiotin + 2 reduced [2Fe-2S]-[ferredoxin] + [sulfur carrier]-SH <=> 2 L-Methionine + BIOT + 2 5'-Deoxyadenosine + 2 oxidized [2Fe-2S]-[ferredoxin] + [sulfur carrier]-H
  22060, rxn49451; Rhea 22060, 22061, 22062, 22063; not balanced as written (CPDFORMERROR)
(3Z)-phycoerythrobilin + oxidized 2[4Fe-4S]-[ferredoxin] <=> 2 H+ + 15,16-Dihydrobiliverdin + reduced 2[4Fe-4S]-[ferredoxin]
  22092, rxn49452; Rhea 22092, 22093, 22094, 22095; not balanced as written (CPDFORMERROR)
Phosphate + RNA <=> NDP + RNA(N)
  22096, rxn49453; Rhea 22096, 22097, 22098, 22099; not balanced as written (CPDFORMERROR)
H2O + 17-O-Acetylajmaline <=> Acetate + H+ + ajmaline
  22124, rxn49454; Rhea 22124, 22125, 22126, 22127
NAD + (1S,2R,4S)-borneol <=> NADH + H+ + (-)-Camphor
  22128, rxn49455; dG'0 2.2 +/- 0.4 kcal/mol (eQuilibrator); Rhea 22128, 22129, 22130, 22131
NADPH + O2 + H+ + 7(1)-hydroxychlorophyllide a => 2 H2O + NADP + chlorophyllide b
  22136, rxn49456; Rhea 22136, 22137, 22138, 22139
H2O + a nucleoside 5'-phosphate <=> Phosphate + Nucleosides
  22140, rxn49457; Rhea 22140, 22141, 22142, 22143
D-Glucose + a ubiquinone <=> Gluconolactone + a ubiquinol
  22152, rxn49459; Rhea 22152, 22153, 22154, 22155; not balanced as written (CPDFORMERROR)
Flavonol-glucosyl-glucosyl-glucosides + 4-coumaroyl-CoA <=> CoA + Flavonol-cumaroyl-glucosides
  22160, rxn49460; Rhea 22160, 22161, 22162, 22163
Globoside + UDP-GalNAc <=> UDP + H+ + globoside Forssman (d18:1(4E))
  22164, rxn49461; Rhea 22164, 22165, 22166, 22167
O2 + Leukotriene B4 + reduced [NADPH--hemoprotein reductase] <=> H2O + H+ + 20-OH-LTB4 + oxidized [NADPH--hemoprotein reductase]
  22176, rxn49462; Rhea 22176, 22177, 22178, 22179; not balanced as written (CPDFORMERROR)
S-Adenosyl-L-methionine + (S)-Nororientaline <=> S-Adenosyl-homocysteine + H+ + (S)-norcodamine
  22180, rxn49463; Rhea 22180, 22181, 22182, 22183
2 NADP + (+-)-trans-acenaphthene-1,2-diol <=> 2 NADPH + 2 H+ + Acenaphthoquinone
  22184, rxn49464; Rhea 22184, 22185, 22186, 22187
NADH + H+ + presqualene diphosphate => NAD + PPi + Supraene
  22228, rxn49465; Rhea 22228, 22229, 22230, 22231
NADPH + H+ + presqualene diphosphate => NADP + PPi + Supraene
  22232, rxn49466; Rhea 22232, 22233, 22234, 22235
NADP + a (3R)-3-hydroxyacyl-CoA <=> NADPH + H+ + 3-Oxoacyl-CoA
  22256, rxn49467; Rhea 22256, 22257, 22258, 22259
O2 + FADH2 + 3,5,6-trichloro-2(1H)-pyridinone => H2O + FAD + Cl- + 3,6-dichloropyridine-2,5-dione
  22264, rxn49468; Rhea 22264, 22265, 22266, 22267
O2 + (20S)-protopanaxadiol + reduced [NADPH--hemoprotein reductase] <=> H2O + H+ + (20S)-protopanaxatriol + oxidized [NADPH--hemoprotein reductase]
  22272, rxn49469; Rhea 22272, 22273, 22274, 22275; not balanced as written (CPDFORMERROR)
H2O + NAD + Ketoaldehyde <=> NADH + 2 H+ + a 2-oxocarboxylate
  22276, rxn49470; Rhea 22276, 22277, 22278, 22279
H2O + an oligoglycosyl-(1->4)-beta-D-glucosyl-(1<->1)-ceramide <=> Oligoglycosylglucose + an N-acyl-sphingoid base
  22288, rxn49471; Rhea 22288, 22289, 22290, 22291
D-Fructose + a ubiquinone <=> 5-Dehydro-D-fructose + a ubiquinol
  22304, rxn49472; Rhea 22304, 22305, 22306, 22307; not balanced as written (CPDFORMERROR)
H2O + O2 + propionate 3-nitronate <=> H2O2 + Nitrite + 3-Oxopropanoate
  22372, rxn49473; Rhea 22372, 22373, 22374, 22375
uridine(38/39/40) in tRNA <=> pseudouridine(38/39/40) in tRNA
  22376, rxn49474; Rhea 22376, 22377, 22378, 22379; not balanced as written (CPDFORMERROR)
H2O + [(1->4)-alpha-D-galacturonosyl methyl ester](n) <=> H+ + Methanol + Pectate
  22380, rxn49475; Rhea 22380, 22381, 22382, 22383; not balanced as written (CPDFORMERROR)
NAD + a (3S)-3-hydroxyacyl-CoA <=> NADH + H+ + 3-Oxoacyl-CoA
  22432, rxn49476; Rhea 22432, 22433, 22434, 22435
H2O + (Phosphate)n <=> 2 Phosphate + H+
  22452, rxn49477; Rhea 22452, 22453, 22454, 22455; not balanced as written (MI:O:-3/P:-1|CI:1)
NADP + a 2,3-saturated acyl-CoA <=> NADPH + H+ + a 2,3-dehydroacyl-CoA
  22460, rxn49478; Rhea 22460, 22461, 22462, 22463
O2 + L-Tyrosine + reduced [NADPH--hemoprotein reductase] <=> H2O + 2 H+ + N-Hydroxy-L-tyrosine + oxidized [NADPH--hemoprotein reductase]
  22464, rxn49479; Rhea 22464, 22465, 22466, 22467; not balanced as written (CPDFORMERROR)
H+ + Malonyl-CoA + Feruloyl-CoA <=> CoA + CO2 + (E)-feruloylacetyl-CoA
  22500, rxn49480; Rhea 22500, 22501, 22502, 22503
Deoxynucleoside triphosphate + DNA(N) <=> PPi + DNA
  22508, rxn49481; Rhea 22508, 22509, 22510, 22511; not balanced as written (CPDFORMERROR)
2 H+ + Precorrin 8 <=> hydrogenobyrinate
  22512, rxn49482; Rhea 22512, 22513, 22514, 22515
2 Sulfur-Acceptors + a carotenoid beta-end derivative <=> 4 H+ + 2 Donor-H2 + a carotenoid phi-end derivative
  22524, rxn49483; Rhea 22524, 22525, 22526, 22527; not balanced as written (CI:4)
UDP-L-rhamnose + Flavonol-3-O-B-D-Glucosides <=> UDP + H+ + Flavonol-3-O-L-Rham-16-D-Glus
  22528, rxn49484; MetaCyc 2.4.1.159-RXN; Rhea 22528, 22529, 22530, 22531
H2O + (2E)-octenedioyl-CoA <=> (3S)-hydroxyoctanedioyl-CoA
  22532, rxn49485; dG'0 -0.6 +/- 0.4 kcal/mol (eQuilibrator); Rhea 22532, 22533, 22534, 22535
H2O + 1-Alkenylglycerophosphocholine <=> Glycerophosphocholine + a 2,3-saturated aldehyde
  22544, rxn49486; Rhea 22544, 22545, 22546, 22547
NADP + a 2,3-saturated acyl-[ACP] <=> NADPH + H+ + a (2E)-enoyl-[ACP]
  22564, rxn49487; Rhea 22564, 22565, 22566, 22567; not balanced as written (CPDFORMERROR)
H2O + N-Methyl-L-glutamate + Sulfur-Acceptors <=> L-Glutamate + Formaldehyde + 2 H+ + Donor-H2
  22572, rxn49488; Rhea 22572, 22573, 22574, 22575; not balanced as written (CI:2)
H2O + N-Acyl-L-homoserine lactone <=> H+ + an N-acyl-L-homoserine
  22576, rxn49489; Rhea 22576, 22577, 22578, 22579
(9Z,13S,15Z)-12,13-epoxyoctadeca-9,11,15-trienoate => 12-OPDA
  22592, rxn49490; Rhea 22592, 22593, 22594, 22595
H2O + N-acetyl-9-O-acetylneuraminate => Acetate + H+ + Neu5Ac
  22600, rxn49491; dG'0 -7.1 +/- 0.7 kcal/mol (eQuilibrator); Rhea 22600, 22601, 22602, 22603
O2 + Protopine + reduced [NADPH--hemoprotein reductase] <=> H2O + H+ + 6-Hydroxyprotopine + oxidized [NADPH--hemoprotein reductase]
  22644, rxn49492; Rhea 22644, 22645, 22646, 22647; not balanced as written (CPDFORMERROR)
ATP + Carboxylic acid + ACP <=> PPi + AMP + Long-Chain-Acyl-ACPs
  22660, rxn49493; Rhea 22660, 22661, 22662, 22663; not balanced as written (MI:C:15/H:27/N:1/O:1/R:1|CI:1)
2 Farnesyldiphosphate => PPi + presqualene diphosphate
  22672, rxn49494; Rhea 22672, 22673, 22674, 22675
NADPH + O2 + H+ + chlorophyllide a => H2O + NADP + 7(1)-hydroxychlorophyllide a
  22676, rxn49495; Rhea 22676, 22677, 22678, 22679